# BRIP1
Organism: Homo sapiens
Identifier: Q9BX63
Protein name: Fanconi anemia group J protein

Regulation collected from pathway and interaction resources:
1. TOPBP1 (DNA topoisomerase 2-binding protein 1) activates BRIP1 [HINT, REACH, SPIKE; PMID 20159562, 21127055, 30295604, 25374583]
2. RPA1 (Replication protein A 70 kDa DNA-binding subunit) activates BRIP1 [Lit-BM-17, SIGNOR, SPIKE; PMID 17596542, 19419957]
3. IRF1 (Interferon regulatory factor 1) activates BRIP1 [SPIKE; PMID 19129219]
4. MAFG (Transcription factor MafG) acts on BRIP1 [NRF2ome; PMID 21812759]
5. Signalling regulators without a cited paper, each inhibits BRIP1: HMOX1 [Wang]
6. E2F4 (Transcription factor E2F4) regulates transcription of BRIP1 [HTRIdb, PAZAR, ReMap, DoRothEA confidence B; PMID 17531812]
7. ESR1 (Estrogen receptor) regulates transcription of BRIP1 [HTRIdb, PAZAR, ReMap, DoRothEA confidence B; PMID 18414489]
8. FOXA1 (Hepatocyte nuclear factor 3-alpha) regulates transcription of BRIP1 [PAZAR, ReMap, DoRothEA confidence B; PMID 21572391]
9. FOXM1 (Forkhead box protein M1) induces transcription of BRIP1 [ARACNe-GTEx, ReMap, TRRUST, DoRothEA confidence B; PMID 23108394]
10. Binding partners, no direction known: HSD17B14 [HINT, HuRI, IntAct; PMID 33961781, 32296183]; MLH1 [BioGRID, HINT, IntAct, Lit-BM-17, SPIKE; PMID 24966277, 17581638, 22792074, 23585563, 25502805, 33961781, 34591612, 17148452, 20173781, 20978114, 19022408]

Intercellular roles and location: intracellular